IFT74 (intraflagellar transport 74 homolog (Chlamydomonas))
Signalling relations curated in SPIKE. Organism: Homo sapiens.

- Upstream: ATM regulates (effect not stated) IFT74 by phosphorylation. Homolog of Mice gene Ift74 ID 67694 [Matsuoka 2007, PMID 17525332]